lipopolysaccharide biosynthesis protein WzzE
KEGG ortholog K05790
Symbol: wzzE

Functional classification:
KEGG Orthology (KO) > Not Included in Pathway or Brite > Unclassified: signaling and cellular processes > Structural proteins

Genes in model organisms:
Escherichia coli K-12 MG1655: wzzE

Cross-references:
COG: COG3765

References:
Kajimura J et al. Assembly of cyclic enterobacterial common antigen in Escherichia coli K-12. J Bacteriol 187:6917-27 (2005) PMID:16199561
